Reaction: L-histidine [side 1] + L-ornithine [side 2] = L-histidine [side 2] + L-ornithine [side 1]
Mass and charge balanced. Transport between compartments.

The same reaction in each source database:
- BiGG: Ornithine [cytosol] + L-Histidine [extracellular] = L-Histidine [cytosol] + Ornithine [extracellular]
- VMH: L-histidine [cytosol] + Ornithine [extracellular] => Ornithine [cytosol] + L-histidine [extracellular]

Names: Y+LAT2 Utilized transport

Source identifiers: BiGG r1670, VMH r1670
MetaNetX MNXR105612
